One subsystem of OptFlux repository model AraGEM, a genome-scale metabolic model of Arabidopsis thaliana: 1 reaction and 2 genes.

1. sulfate permease (See Genes/transporteres worksheet)
   Sulfate_ext [external] → Sulfate_c [cytosol]
   Genes: SULTR1;3 or SULTR1;2

Subsystem: Sulfate transporter (SO4)-2